EC 4.2.1.32: L(+)-Tartrate dehydratase (BRENDA)
Reaction: (R,R)-Tartrate = oxaloacetate + H2O
Class: Lyases > Carbon-oxygen lyases > Hydro-lyases
Synonyms: Dehydratase, tartrate, L-(+)-Tartaric acid dehydrase, L-(+)-Tartrate dehydratase, L-Tartrate dehydratase, L-Ttd, L-TTD alpha, L-TTD beta, More, Tartaric acid dehydrase, Tartrate dehydratase, TtdA
KEGG pathways: Glyoxylate and dicarboxylate metabolism

Protein:
- Pseudomonas putida, Acetivibrio sp., Bacteroides sp., Ilyobacter sp., Pseudomonas sp., Escherichia coli [Hurlbert 1966, Furuyoshi 1987, Hurlbert 1965, Kelly 1986, Schink 1984, Yashphe 1967, Kim 2007, Kim 2009]
- GraTa2, DSM 2382; Ilyobacter tartaricus [Schink 1984]
- KoTa2, DSM 2381; Trichococcus pasteurii [Schink 1984]
- anaerobic; Bacteria [Schink 1984]
- overexpressed in DH5alpha(pGS581); K12 wild-type W3110; Escherichia coli [Reaney 1993]

Natural substrates and products:
- (R,R)-Tartrate -> ?; Pseudomonas putida, Bacteria, Bacteroides sp., Acetivibrio sp., Ilyobacter sp., Ilyobacter tartaricus, Trichococcus pasteurii, Escherichia coli [Hurlbert 1965, Schink 1984, Reaney 1993]
- L-tartrate -> oxaloacetate + H2O (anaerobic growth of Escherichia coli on D-tartrate depends on the fumarate carrier DcuB and fumarase, rather than the L-tartrate carrier TtdT and L-tartrate dehydratase); Escherichia coli [Kim 2007]

Substrates and products:
- (R,S)-Tartrate -> Oxaloacetate + H2O (in the presence of glycerol and (R,S)-tartrate under anaerobic conditions); Escherichia coli [Reaney 1993]
- (R,S)-Tartrate -> Oxaloacetate + H2O (no activity with D-(-)-tartrate, (R,S)-tartrate); Pseudomonas putida [Hurlbert 1966]
- L-(+)-Tartrate -> Oxaloacetate + H2O; Pseudomonas putida, Bacteria, Bacteroides sp., Acetivibrio sp., Ilyobacter sp., Ilyobacter tartaricus, Trichococcus pasteurii, Pseudomonas sp. [Furuyoshi 1987, Hurlbert 1965, Kelly 1986, Schink 1984, Yashphe 1967]
- L-(+)-Tartrate -> Oxaloacetate + H2O (in the presence of glycerol (R,R)-tartrate can be used as reducible substrate for supporting anaerobic growth); Escherichia coli [Reaney 1993]
- L-(+)-Tartrate -> Oxaloacetate + H2O (no activity with D-(-)-tartrate, (R,S)-tartrate); Pseudomonas putida [Hurlbert 1966]

Metals and ions:
- requirement for Fe2+ cannot be replaced by Mg2+, Ba2+, Mn2+, Co2+, Ni2+, Zn2+, Cu2+, Al3+, BO32-, MoO42- at concentrations of 0.01 mM and 1 mM; Pseudomonas putida [Hurlbert 1965]
- Fe2+ (addition of either GSH or cysteine plus Fe2+ reactivates inactive enzyme, optimum Fe2+ concentration 1 mM, Fe2+ only required for activation); Pseudomonas putida [Hurlbert 1965]
- Fe2+ (loss of activity in the absence of excess Fe2+ plus reducing agents); Pseudomonas putida [Kelly 1986]

Inhibitors (-):
- (R,S)-tartrate (competitive); Pseudomonas putida [Hurlbert 1966, Hurlbert 1965]
- CdCl2; Pseudomonas putida [Hurlbert 1965]
- CoCl2; Pseudomonas putida [Hurlbert 1965]
- CuCl2; Pseudomonas putida [Hurlbert 1965]
- cysteine (35% inhibition at 50 mM); Pseudomonas putida [Hurlbert 1965]
- D-malic acid (K-salt of); Pseudomonas putida [Hurlbert 1965]
- EDTA; Pseudomonas putida [Hurlbert 1966]
- glutathione (13% inhibition at 50 mM); Pseudomonas putida [Hurlbert 1965]
- HgCl2; Pseudomonas putida [Hurlbert 1965]
- L-Malic acid (K-salt of); Pseudomonas putida [Hurlbert 1965]
- L-threonic acid (K-salt of); Pseudomonas putida [Hurlbert 1965]
- Tartronic acid; Pseudomonas putida [Kelly 1986]
- Tartronic acid (K-salt of); Pseudomonas putida [Hurlbert 1965]
- Urea; Pseudomonas putida [Hurlbert 1965]
- ZnCl2; Pseudomonas putida [Hurlbert 1965]

KM:
- reducing conditions: 2 KM-values/biphasic curve, presence of air: only one higher KM-value obtained; Pseudomonas putida [Hurlbert 1966, Hurlbert 1965]
- 0.76 mM for (R,R)-Tartrate (overexpressed strain DH5alpha(pGS581)); Escherichia coli [Reaney 1993]
- 0.8 mM for (R,R)-Tartrate (in the presence of air); Pseudomonas putida [Hurlbert 1966]
- 0.81 mM for (R,R)-Tartrate (relatively anaerobic conditions); Pseudomonas putida [Hurlbert 1965]
- 2 mM for (R,R)-Tartrate (elimination of air); Pseudomonas putida [Hurlbert 1966]
- 2.1 mM for (R,R)-Tartrate (both, under anaerobic conditions and in the presence of air); Pseudomonas putida [Hurlbert 1965]

Specific activity:
- 78 µmol/min/mg; Pseudomonas putida [Kelly 1986]

Expression:
- down-regulated (expression of ttdA is repressed by O2 in an FNR-dependent manner. Presence of nitrate strongly represses ttdA. When glucose is present in addition to L-tartrate, expression of ttdA'-'lacZ is decreased to 24% of the L-tartrate-induced state); Escherichia coli [Kim 2009]
- up-regulated (expression of plasmid-encoded ttdA'-'lacZ is stimulated to a high level (64fold) by L-tartrate during anaerobic growth. meso-Tartrate causes slightly lower (47.5fold) induction. During aerobic growth, expression of ttdA'-'lacZ is very low in the presence or absence of L-tartrate, and it increases by a factor of about 220 under anaerobic conditions. Expression of ttdA requires transcriptional activation by fumarate nitrate reductase regulator (FNR), which is in the active state only under anaerobic conditions); Escherichia coli [Kim 2009]

Subunits:
- monomer; Pseudomonas putida [Hurlbert 1966]
- monomer (1 * 39000 sucrose density gradient centrifugation, inactive form, activation by aggregation of 4 monomeres); Pseudomonas putida [Hurlbert 1965]
- tetramer (2 * 22641 + 2 * 32589, DNA-derived values of TtdB and TtdA, quaternary structure of Escherichia coli K12 (W3110, wild-type) resembles that of the Pseudomonas putida enzyme); Escherichia coli [Reaney 1993]
- tetramer (2 * 23000 + 2 * 27000, SDS-PAGE); Pseudomonas putida [Kelly 1986]

Molecular weight:
- 100000 Da (gel filtration); Pseudomonas putida [Kelly 1986]
- 105000 Da (gel filtration); Escherichia coli [Reaney 1993]
- 110500 Da (DNA-derived values of TtdA and TtdB); Escherichia coli [Reaney 1993]
- 145000 Da (sucrose density gradient centrifugation, active form. Enzyme exists as an aggregate of smaller protein or proteins, the latter possessing no enzyme activity); Pseudomonas putida [Hurlbert 1965]
- 22641 Da (2 * 22641 + 2 * 32589, DNA-derived values of TtdB and TtdA, quaternary structure of Escherichia coli K12 (W3110, wild-type) resembles that of the Pseudomonas putida enzyme); Escherichia coli [Reaney 1993]
- 23000 Da (2 * 23000 + 2 * 27000, SDS-PAGE); Pseudomonas putida [Kelly 1986]
- 27000 Da (2 * 23000 + 2 * 27000, SDS-PAGE); Pseudomonas putida [Kelly 1986]
- 32589 Da (2 * 22641 + 2 * 32589, DNA-derived values of TtdB and TtdA, quaternary structure of Escherichia coli K12 (W3110, wild-type) resembles that of the Pseudomonas putida enzyme); Escherichia coli [Reaney 1993]
- 39000 Da (sucrose density gradient centrifugation, inactive form. Aggregation of the four smaller units forms the active protein); Pseudomonas putida [Hurlbert 1965]

pH optimum:
- 8.5; Pseudomonas putida [Hurlbert 1966, Hurlbert 1965]

pH range:
- 7.6-9.4 (50% of maximal activity at pH 7.6 and at pH 9.4); Pseudomonas putida [Hurlbert 1966, Hurlbert 1965]

Temperature optimum:
- 25 °C (assay at); Pseudomonas putida [Hurlbert 1966, Hurlbert 1965, Kelly 1986]

Stability:
- 100 mM GSH plus 1mM Fe2+ optimal reactivation of inactive enzyme; Pseudomonas putida [Hurlbert 1965]
- cell extracts are prepared in extraction buffer and maintain at 0°C under N2 for more than 1 h before assaying for enzyme activity; Escherichia coli [Reaney 1993]
- crude cell-extract completely loses activity in open tubes in ice bath for 2-4 h, activity restored after incubation at 25°C for 30 min, extent of activation decreases with each succeeding cycle of inactivation and reactivation, loss of activity after treatment with EDTA or after dialysis; Pseudomonas putida [Hurlbert 1965]
- Cysteine 100 mM Cysteine plus 1 mM Fe2+ optimal reactivation of inactive enzyme; Pseudomonas putida [Hurlbert 1965]
- equimolar mixture of 50 mM GSH and 50 mM Cysteine plus 1 mM Fe2+ optimum reactivation of inactive enzyme; Pseudomonas putida [Hurlbert 1965]
- manipulations on dye-ligand columns cause rapid irrecoverable loss of activity; Pseudomonas putida [Kelly 1986]
- no significant loss of activity after repeated freezing and thawing; Pseudomonas putida [Hurlbert 1966]
- sucrose and/or succinate stabilize; Pseudomonas putida [Kelly 1986]

Storage:
- -20°C, cell-extracts in air 90% loss of activity in less than 10 h; Escherichia coli [Reaney 1993]
- -20°C, under reduced pressure and minimized contact with air several months; Pseudomonas putida [Hurlbert 1966]

Oxidation stability:
- oxygen-labile; Escherichia coli [Reaney 1993]
- reactivation of the inactive enzyme is seriously inhibited by exposure to air; Pseudomonas putida [Hurlbert 1965]

Cloning:
- expression of plasmid-encoded ttdA'-'lacZ; Escherichia coli [Kim 2009]
- overexpressed in DH5 alpha (pGS581); Escherichia coli [Reaney 1993]

Purification:
- partial; Pseudomonas putida [Hurlbert 1966, Hurlbert 1965]

Names used:
- meso-tartrate dehydratase, similar enzyme, specific for meso-tartrate; Pseudomonas putida [Furuyoshi 1987]
- L-Tartrate dehydratase; Escherichia coli [Kim 2009]
- TtdA; Escherichia coli [Kim 2009]

References:
[Hurlbert 1966] Hurlbert, R.E.; Jakoby, W.B. L-(+)-Tartaric acid dehydrase (1966), Methods Enzymol., 9, 680-682.
[Furuyoshi 1987] Furuyoshi, S.; Tanaka, H.; Soda, K. Occurrence of a New Enzyme, meso-Tartrate Dehydratase of Pseudomonas putida (1987), Agric. Biol. Chem., 51, 1495-1499.
[Hurlbert 1965] Hurlbert, R.E.; Jakoby, W.B. Tartaric acid metabolism (1965), J. Biol. Chem., 240, 2772-2777.
[Kelly 1986] Kelly, J.M.; Scopes, R.K. L-(+)-Tartrate dehydratase from Pseudomonas putida is an iron-sulphur enzyme (1986), FEBS Lett., 202, 274-276.
[Schink 1984] Schink, B. Fermentation of tartrate enantiomers by anaerobic bacteria, and description of two new species of strict anaerobes Ruminococcus pasteurii and Ilyobacter tartaricus (1984), Arch. Microbiol., 139, 409-414.
[Reaney 1993] Reaney, S.K.; Begg, C.; Bungard, S.J.; Guest J.R. Identification of the L-tartrate dehydratase genes (ttdA and ttdB) of Escherichia coli and evolutioary relationship with the Class I fumarase genes (1993), J. Gen. Microbiol., 139, 1523-1530.
[Yashphe 1967] Yashphe, J.; Rosenberger, R.F.; Shilo, M.; Schwartz, L. The loss of meso-tartrate dehydratase activity from induced cells of Pseudomonas (1967), Biochim. Biophys. Acta, 146, 560-576.
[Kim 2007] Kim, O.B.; Lux, S.; Unden, G. Anaerobic growth of Escherichia coli on D-tartrate depends on the fumarate carrier DcuB and fumarase, rather than the L-tartrate carrier TtdT and L-tartrate dehydratase (2007), Arch. Microbiol., 188, 583-589.
[Kim 2009] Kim, O.B.; Reimann, J.; Lukas, H.; Schumacher, U.; Grimpo, J.; Duennwald, P.; Unden, G. Regulation of tartrate metabolism by TtdR and relation to the DcuS-DcuR-regulated C4-dicarboxylate metabolism of Escherichia coli (2009), Microbiology, 155, 3632-3640.